Subdivision of the estrogen metabolic pathway
Genetic variation in the estrogen metabolic pathway and mammographic density as an intermediate phenotype of breast cancer. Jingmei Li, et al. Breast Cancer Res. 2010;12(2):R19-R19. PMC2879563, F1

Subdivision of the estrogen metabolic pathway. The 34 metabolic genes analyzed in the present study are involved in different steps of the estrogen metabolism. The genes are divided into the three groups involved in androgen synthesis, estrogen synthesis and estrogen removal for subpathway-based association analysis.

Candidate Homo sapiens genes, from OCR of the figure and alias matching: UGT2B11, COMT, NAT2, GSTP1
